A KEGG ortholog group

Pathways
* Homologous recombination (map03440)

Functional classification
* KEGG Orthology (KO) > Brite Hierarchies > Protein families: genetic information processing > DNA repair and recombination proteins
* DNA repair and recombination proteins > Eukaryotic type > DSBR (double strand breaks repair) > HR (homologous recombination) > BRCA1-A complex

Name of this ortholog: BRCA1-A complex subunit RAP80
KEGG ortholog K20775
Symbol: UIMC1, RAP80

Genes in model organisms
* Homo sapiens (human): UIMC1
* Mus musculus (house mouse): Uimc1
* Rattus norvegicus (rat): Uimc1
* Danio rerio (zebrafish): uimc1

Cross-references
* GO: 0070530

References
* Yan Z et al. RAP80, a novel nuclear protein that interacts with the retinoid-related testis-associated receptor. J Biol Chem 277:32379-88 (2002) doi:10.1074/jbc.M203475200
